15-demethoxy-epsilon-rhodomycinone (cpd31557) in ModelSEED biochemistry

formula C21H17O9, charge -1, mass 413.36; SMILES CC[C@@]1(O)C[C@H](O)C2=C(C(=O)c3c(c(O)c4c(O)cccc4c3O)C2=O)[C@H]1C(=O)[O-]; InChIKey PVSAMEFWHSRLGJ-GSOWBQNUSA-M

MetaCyc CPD-15787

Formed in:
- H2O + epsilon-Rhodomycinone <=> H+ + Methanol + 15-demethoxy-epsilon-rhodomycinone (rxn43070, EC 3.1.1.95)
Consumed in:
- H+ + 15-demethoxy-epsilon-rhodomycinone => CO2 + 15-decarboxymethyl-epsilon-rhodomycinone (rxn41198)
- O2 + H+ + Donor-H2 + 15-demethoxy-epsilon-rhodomycinone <=> H2O + CO2 + Acceptor + beta-rhodomycinone (rxn42528)